A drug

[Properties]
Formula: C5H10HgO3
Exact mass: 321.0359
Mol weight: 318.72

[Efficacy]
Radioactive agent

This drug is Merisoprol acetate Hg 203 (USAN).
KEGG drug D04939

[Cross-references]
CAS: 24359-50-0
PubChem: 47206688
